Compound: Proxan
KEGG compound C19127

Properties:
* Formula: C4H8OS2
* Exact mass: 136.0017
* Mol weight: 136.24

Classification:
* Pesticides > Obsolete pesticides > Herbicides > Others

Cross-references:
* CAS: 108-25-8
* PubChem: 124489799
